Organism: Homo sapiens

Regulation collected from pathway and interaction resources:
1. NEK2 (Serine/threonine-protein kinase Nek2) activates [this gene product] [IntAct, RLIMS-P, SIGNOR; PMID 26290419]
2. AR (Androgen receptor) regulates transcription of [this gene product] [HTRIdb; PMID 20610535]
3. Transcription factors without a cited paper, each regulates transcription of [this gene product]: E2F1 [ARACNe-GTEx, PAZAR, RegNetwork, TRED, DoRothEA confidence A]
4. Binding partners, no direction known: CCP110 [HINT, IntAct; PMID 21620453, 24421332, 33961781, 35709258]; CEP97 [HINT, IntAct; PMID 21620453, 24421332, 26496610, 33961781]

Intercellular roles and location: intracellular

Target: KIF24
Identifier: Q5T7B8
Protein name: Kinesin-like protein KIF24